Pathway figure: Dual immunomodulatory effects of tetracyclines and fluoroquinolones on TLR4 signaling in host immune cells
Paper: A new therapeutic strategy for spotted fever group rickettsioses: a proposal for evaluating combination therapy with tetracycline and fluoroquinolones. Kazuhiro Itoh, et al. Front Cell Infect Microbiol. 2026 Mar 24;16(NA). PMC13079615, F1

Caption: Dual immunomodulatory effects of tetracyclines and fluoroquinolones on TLR4 signaling in host immune cells. LPS from Rickettsia engages the TLR4/MD2 complex, leading to dimerization and activation of downstream signaling via NF-κB and MAPKs. 1) Minocycline inhibits phosphorylation of IKKα/β and prevents NF-κB activation, reducing TNF-α and chemokine production. 2) Ciprofloxacin and levofloxacin inhibit upstream LPS–TLR4/MD2 interaction and suppress phosphorylation of NF-κB p65 and ERK. Recent in vitro evidence shows that minocycline + ciprofloxacin produce additive inhibition of TNF-α, IL-8, IP-10, MIP-1α, and MIP-1β, and more strongly suppress NF-κB p65 activation than either drug alone in LPS-stimulated THP-1 cells. These findings support the concept of combined upstream and downstream blockade of the TLR4 pathway. ERK, extracellular signal-regulated kinase; IκBα, inhibitor of nuclear factor kappa-B kinase alpha; IKKα/β, IκB kinase alpha/beta; IL-8, interleukin-8; IP-10, interferon-inducible protein 10; IRAK, IL-1 receptor-related kinase; JNK, c-Jun N-terminal kinase; LPS, lipopolysaccharide; MAPK, mitogen-activated protein kinase; MEKK, mitogen-activated protein/ERK kinase kinase; MD2, myeloid differentiation factor 2; MIP-1α, macrophage inflammatory protein-1α; MKK, mitogen-activated protein kinase kinase; MyD88, myeloid differentiation factor 88; NF-κB, nuclear factor kappa-B; PKR, double-stranded RNA-activated protein kinase; Syk, spleen tyrosine kinase; TAK1, transforming growth factor-β-activated kinase 1; TIR, Toll/interleukin-1 receptor; TIRAP, TIR domain-containing adaptor protein; TLR, toll-like receptor; TNF-α, tumor necrosis factor-α; TRAF, tumor necrosis factor receptor associated factor; TRAM, TRIF-related adaptor molecule; TRIF, TIR domain-containing adaptor protein inducing interferon-β. The figure was created using BioRender (https://biorender.com/)
